isomultiflorenol synthase
Rhea reaction RHEA:30451

Enzyme classification: EC 5.4.99.36, isomultiflorenol synthase
Equation: (S)-2,3-epoxysqualene = isomultiflorenol
Left side:
- (S)-2,3-epoxysqualene: CHEBI:15441; formula C30H50O, charge 0; SMILES CC(C)=CCC/C(C)=C/CC/C(C)=C/CC/C=C(\C)CC/C=C(\C)CC[C@@H]1OC1(C)C
Right side:
- isomultiflorenol: CHEBI:62262; formula C30H50O, charge 0; SMILES CC1(C)CC[C@]2(C)CC[C@]3(C)C4=C(CC[C@@]3(C)[C@@H]2C1)[C@@]1(C)CC[C@H](O)C(C)(C)[C@@H]1CC4
Reaction SMILES (left to right): CC(C)=CCC/C(C)=C/CC/C(C)=C/CC/C=C(\C)CC/C=C(\C)CC[C@@H]1OC1(C)C>>[H][C@@]12CC(C)(C)CC[C@]1(C)CC[C@]1(C)/C3=C(\CC[C@@]21C)[C@@]1(C)CC[C@H](O)C(C)(C)[C@]1([H])CC3
Status: approved, chemically balanced.
Cross-references: KEGG R09711; MetaCyc RXN-12103

Enzymes curated in Swiss-Prot (1 proteins, 1 organisms):
- Luffa aegyptiaca (Sponge gourd) (Luffa cylindrica): IMS1, Isomultiflorenol synthase (Q948R6; experimental; PMID:11733028)

Literature: PMID:11733028
